RHEA:48212: a neolactoside IV(3)-alpha-GalNAc,IV(2)-alpha-Fuc-nLc4Cer(d18:1(4E)) + H2O = a neolactoside IV(2)-alpha-Fuc-nLc4Cer(d18:1(4E)) + N-acetyl-alpha-D-galactosamine

Participants:
- a neolactoside IV(3)-alpha-GalNAc,IV(2)-alpha-Fuc-nLc4Cer(d18:1(4E)) [α-D-GalNAc-(1→3)-[α-L-Fuc-(1→2)]-β-D-Gal-(1→4)-β-D-GlcNAc-(1→3)-β-D-Gal-(1→4)-β-D-Glc-(1→1')-Cer]: CHEBI:28471; formula C59H102N3O32R, charge 0; SMILES *C(=O)N[C@@H](CO[C@@H]1O[C@H](CO)[C@@H](O[C@@H]2O[C@H](CO)[C@H](O)[C@H](O[C@@H]3O[C@H](CO)[C@@H](O[C@@H]4O[C@H](CO)[C@H](O)[C@H](O[C@H]5O[C@H](CO)[C@H](O)[C@H](O)[C@H]5NC(C)=O)[C@H]4O[C@@H]4O[C@@H](C)[C@@H](O)[C@@H](O)[C@@H]4O)[C@H](O)[C@H]3NC(C)=O)[C@H]2O)[C@H](O)[C@H]1O)[C@H](O)/C=C/CCCCCCCCCCCCC
- H2O [water]: CHEBI:15377; formula H2O, charge 0; SMILES O
- a neolactoside IV(2)-alpha-Fuc-nLc4Cer(d18:1(4E)) [α-L-Fuc-(1→2)-β-D-Gal-(1→4)-β-D-GlcNAc-(1→3)-β-D-Gal-(1→4)-β-D-Glc-(1→1')-Cer]: CHEBI:28691; formula C51H89N2O27R, charge 0; SMILES *C(=O)N[C@@H](CO[C@@H]1O[C@H](CO)[C@@H](O[C@@H]2O[C@H](CO)[C@H](O)[C@H](O[C@@H]3O[C@H](CO)[C@@H](O[C@@H]4O[C@H](CO)[C@H](O)[C@H](O)[C@H]4O[C@@H]4O[C@@H](C)[C@@H](O)[C@@H](O)[C@@H]4O)[C@H](O)[C@H]3NC(C)=O)[C@H]2O)[C@H](O)[C@H]1O)[C@H](O)/C=C/CCCCCCCCCCCCC
- N-acetyl-alpha-D-galactosamine [N-acetyl-α-D-galactosamine]: CHEBI:40356; formula C8H15NO6, charge 0; SMILES CC(=O)N[C@@H]1[C@@H](O)[C@@H](O)[C@@H](CO)O[C@@H]1O
Reaction SMILES (left to right): *C(=O)N[C@@H](CO[C@@H]1O[C@H](CO)[C@@H](O[C@@H]2O[C@H](CO)[C@H](O)[C@H](O[C@@H]3O[C@H](CO)[C@@H](O[C@@H]4O[C@H](CO)[C@H](O)[C@H](O[C@H]5O[C@H](CO)[C@H](O)[C@H](O)[C@H]5NC(C)=O)[C@H]4O[C@@H]4O[C@@H](C)[C@@H](O)[C@@H](O)[C@@H]4O)[C@H](O)[C@H]3NC(C)=O)[C@H]2O)[C@H](O)[C@H]1O)[C@H](O)/C=C/CCCCCCCCCCCCC.[H]O[H]>>*C(=O)N[C@@H](CO[C@@H]1O[C@H](CO)[C@@H](O[C@@H]2O[C@H](CO)[C@H](O)[C@H](O[C@@H]3O[C@H](CO)[C@@H](O[C@@H]4O[C@H](CO)[C@H](O)[C@H](O)[C@H]4O[C@@H]4O[C@@H](C)[C@@H](O)[C@@H](O)[C@@H]4O)[C@H](O)[C@H]3NC(C)=O)[C@H]2O)[C@H](O)[C@H]1O)[C@H](O)/C=C/CCCCCCCCCCCCC.CC(=O)N[C@@H]1[C@@H](O)[C@@H](O)[C@@H](CO)O[C@@H]1O
Status: approved, chemically balanced.
Specific form of: a neolactoside IV(3)-alpha-GalNAc,IV(2)-alpha-Fuc-nLc4Cer + H2O = a neolactoside IV(2)-alpha-Fuc-nLc4Cer + N-acetyl-alpha-D-galactosamine (RHEA:83471)

Enzymes curated in Swiss-Prot (6 proteins, 6 organisms):
- Homo sapiens (Human): NAGA, Alpha-N-acetylgalactosaminidase (P17050; physiological direction left-to-right; experimental; PMID:9741689)
- Bos indicus (Zebu): NAGA, Alpha-N-acetylgalactosaminidase (P83127; physiological direction left-to-right; by similarity)
- Bos taurus (Bovine): NAGA, Alpha-N-acetylgalactosaminidase (Q58DH9; physiological direction left-to-right; by similarity)
- Gallus gallus (Chicken): NAGA, Alpha-N-acetylgalactosaminidase (Q90744; physiological direction left-to-right; by similarity)
- Mus musculus (Mouse): Naga, Alpha-N-acetylgalactosaminidase (Q9QWR8; physiological direction left-to-right; by similarity)
- Rattus norvegicus (Rat): Naga, Alpha-N-acetylgalactosaminidase (Q66H12; physiological direction left-to-right; by similarity)

Literature: PMID:17401360, PMID:12091494, PMID:9741689
